Tralomethrin
KEGG compound C18413

[Properties]
Formula: C22H19Br4NO3
Exact mass: 660.8098
Mol weight: 665.01

[Classification]
Pesticides > Pesticides > Insecticides > Pyrethroid insecticides

[Cross-references]
CAS: 66841-25-6
PubChem: 124489087
ChEBI: 39400
